Text mining of the figure suggests these Homo sapiens genes: ENO3, ENO2, ENO4, WDTC1, ENO1, PHGDH, PRKG1, INHA, NF2, TCF23, RASA1, BEX3, FLVCR1

Caption: Metabolic mechanism of adaptation. A) Flux arrest in glycolysis, citric acid and mycolic acid pathway; B) Activation of NAD pathway de novo as computed based on directional re-routing of metabolic fluxes; C) Alternate mechanism of ATP generation based on proton motive force; Mechanism: The activation of nadA ~ E operon lead to de novo biosynthesis of NADH, pool which is then reduced to NAD following the activation of the nuoA ~ Eoperon coding for NDH-I. This maintains the electron flow with proton translocation, which increases the potential difference across cell membrane, and can potentiate ATP production, thereby providing the necessary energy when challenged with antibiotic stress.
Paper: Systems level mapping of metabolic complexity in Mycobacterium tuberculosis to identify high-value drug targets. Rohit Vashisht, et al. J Transl Med. 2014;12:263. PMC4201925, F5
Pathway figure: Metabolic mechanism of adaptation
